Cumin Drug Metabolism (SMP0128702)

Organism: Homo sapiens
Category: Metabolite Pathway / Metabolic

Compounds and other labels in the diagram
Amino acids; Protein